Reaction: GTP (MNXM1103553) + MobA-M1 (MNXM1137199) = Enzyme-ligand complex (MNXM162296)
Not balanced or not checked.
Compounds:
- GTP (MNXM1103553; chebi:37565), C10H12N5O14P3, charge -4, SMILES NC1=NC2=C(N=CN2[C@@H]2O[C@H](COP(=O)([O-])OP(=O)([O-])OP(=O)([O-])[O-])[C@@H](O)[C@H]2O)C(=O)N1
- MobA-M1 (MNXM1137199; sabiorkM:31439)
- Enzyme-ligand complex (MNXM162296; sabiorkM:29030)

The same reaction in each source database:
- SABIO-RK: GTP + MobA-M1 = Enzyme-ligand complex

Names: molybdenum cofactor guanylyltransferase
EC numbers: 2.7.7.77 (molybdenum cofactor guanylyltransferase)
Source identifiers: SABIO-RK 15323
MetaNetX MNXR194783
